Reign in the membrane: How common lipids govern mitochondrial function
Reign in the membrane: How common lipids govern mitochondrial function. Katsuhiko Funai, et al. Curr Opin Cell Biol. ;63:162-173. PMC7484982, F4

The early steps of the sphingolipid biosynthesis pathway occur in the ER, where acyl-CoAs and amino acids combine to form the dihydroceramides and ceramides that are scaffolds for complex sphingolipids. These lipids then move to the Golgi apparatus, where additional modifications produce the majority of species comprising the cellular sphingolipidome. A subset of studies suggests that some of the early biosynthetic steps may occur in mitochondria, though this remains and active area of investigation and debate. SPT, serine palmitoyltransferase; KDHR, 3-ketodihydrosphingosine reductase; CERS ceramide synthase; DES, dihydroceramide desaturase; SMS, sphingomyelin synthase; GCS, glucosylceramide synthase; N-SMase, neutral sphingomyelinase; ETC, electron transport chain; MOMP, mitochondrial outer membrane permeabilization.

Automatic matches of the figure's words to Homo sapiens gene names (unchecked): CERT1, DES, MFF, VDAC2, BAX
